Candidate Homo sapiens genes, from OCR of the figure and alias matching: GAPDH, GLO1, CS, CBS, HLA-DRB1

Caption: Illustration of role of differentially regulated proteins involved in different pathways in rice for sustaining during drought stress. Proteins engaged in carbon breakdown, protein synthesis and ROS pathway are displayed on the corresponding metabolic pathways. Graphs are the representatives of expression profile of individual protein and number given below in each graph indicates the protein identification number.
Paper: Elucidation of Complex Nature of PEG Induced Drought-Stress Response in Rice Root Using Comparative Proteomics Approach. Lalit Agrawal, et al. Front Plant Sci. 2016;7:1466. PMC5040710, F8
Pathway figure: Illustration of role of differentially regulated proteins involved in different pathways in rice for sustaining during drought stress
